# References for The Claudin Tight Junction (Claudin1) Family (TC 1.H.1)

Alberini, G., F. Benfenati, and L. Maragliano. (2017). A refined model of claudin-15 tight junction paracellular architecture by molecular dynamics simulations. PLoS One 12: e0184190.
Alberini, G., F. Benfenati, and L. Maragliano. (2018). Molecular Dynamics Simulations of Ion Selectivity in a Claudin-15 Paracellular Channel. J Phys Chem B. [Epub: Ahead of Print]
Angelow, S. and A.S. Yu. (2007). Claudins and paracellular transport: an update. Curr Opin Nephrol Hypertens 16: 459-464.
Angelow, S., R. Ahlstrom, and A.S. Yu. (2008). Biology of claudins. Am. J. Physiol. Renal Physiol 295: F867-876.
Balkovetz, D.F. (2009). Tight junction claudins and the kidney in sickness and in health. Biochim. Biophys. Acta. 1788: 858-863.
Bednarczyk, J. and K. Lukasiuk. (2011). Tight junctions in neurological diseases. Acta Neurobiol Exp (Wars) 71: 393-408.
Berselli, A., F. Benfenati, L. Maragliano, and G. Alberini. (2022). Multiscale modelling of claudin-based assemblies: A magnifying glass for novel structures of biological interfaces. Comput Struct Biotechnol J 20: 5984-6010.
Brandao K., Deason-Towne F., Perraud AL. and Schmitz C. (2013). The role of Mg2+ in immune cells. Immunol Res. 55(1-3):261-9.
Chen, Y.H., J.J. Lin, B.G. Jeansonne, R. Tatum, and Q. Lu. (2009). Analysis of claudin genes in pediatric patients with Bartter's syndrome. Ann. N.Y. Acad. Sci. 1165: 126-134.
Chiba, H., M. Osanai, M. Murata, T. Kojima, and N. Sawada. (2008). Transmembrane proteins of tight junctions. Biochim. Biophys. Acta. 1778: 588-600.
Citi, S. (2019). The mechanobiology of tight junctions. Biophys Rev. [Epub: Ahead of Print]
Čužić, S., M. Antolić, A. Ognjenović, D. Stupin-Polančec, A. Petrinić Grba, B. Hrvačić, M. Dominis Kramarić, S. Musladin, L. Požgaj, I. Zlatar, D. Polančec, G. Aralica, M. Banić, M. Urek, B. Mijandrušić Sinčić, A. Čubranić, I. Glojnarić, M. Bosnar, and V. Eraković Haber. (2021). Claudins: Beyond Tight Junctions in Human IBD and Murine Models. Front Pharmacol 12: 682614.
Daugherty, B.L., C. Ward, T. Smith, J.D. Ritzenthaler, and M. Koval. (2007). Regulation of heterotypic claudin compatibility. J. Biol. Chem. 282: 30005-30013.
De Benedetto, A., N.M. Rafaels, L.Y. McGirt, A.I. Ivanov, S.N. Georas, C. Cheadle, A.E. Berger, K. Zhang, S. Vidyasagar, T. Yoshida, M. Boguniewicz, T. Hata, L.C. Schneider, J.M. Hanifin, R.L. Gallo, N. Novak, S. Weidinger, T.H. Beaty, D.Y. Leung, K.C. Barnes, and L.A. Beck. (2011). Tight junction defects in patients with atopic dermatitis. J Allergy Clin Immunol 127: 773-86.e1-7.
Fang, X., Y. Ruan, X. Yin, J. Wang, C. Chen, Y. Hu, H. Wang, J. Pi, and Y. Xu. (2025). The role of SLC7A11 in arsenite-induced oncogenic phenotypes of human bronchial epithelial cells: A metabolic perspective. Environ Pollut 376: 126381.
Findley, M.K. and M. Koval. (2009). Regulation and roles for claudin-family tight junction proteins. IUBMB Life 61: 431-437.
Fromm, M., J. Piontek, R. Rosenthal, D. Günzel, and S.M. Krug. (2017). Tight junctions of the proximal tubule and their channel proteins. Pflugers Arch. [Epub: Ahead of Print]
Fuladi, S., S. McGuinness, and F. Khalili-Araghi. (2022). Role of TM3 in claudin-15 strand flexibility: A molecular dynamics study. Front Mol Biosci 9: 964877.
Gaffney-Stomberg, E., P. Marszewski, M. MacArthur, J.P. McClung, and R.W. Matheny. (2018). Paracellular calcium flux across Caco-2 cell monolayers: Effects of individual amino acids. J Nutr Biochem 59: 114-122.
Gao, X., C. Chen, S. Shi, F. Qian, D. Liu, and J. Gong. (2023). Tight junctions in the auditory system: structure, distribution and function. Curr. Protein. Pept. Sci. [Epub: Ahead of Print]
Gong Y., Renigunta V., Zhou Y., Sunq A., Wang J., Yang J., Renigunta A., Baker LA. and Hou J. (2015). Biochemical and biophysical analyses of tight junction permeability made of claudin-16 and claudin-19 dimerization. Mol Biol Cell. 26(24):4333-46.
Günzel, D. and M. Fromm. (2012). Claudins and other tight junction proteins. Compr Physiol 2: 1819-1852.
Hartsock, A. and W.J. Nelson. (2008). Adherens and tight junctions: structure, function and connections to the actin cytoskeleton. Biochim. Biophys. Acta. 1778: 660-669.
Hou J., A.S. Gomes, D.L. Paul, and D.A. Goodenough. (2006). Study of claudin function by RNA interference. J. Biol. Chem. 281: 36117-36123.
Hou J., Q. Shan, T. Wang, A.S. Gomes, Q. Yan, D.L. Paul, M. Bleich, D.A. Goodenough. (2007). Transgenic RNAi depletion of claudin-16 and the renal handling of magnesium. J Biol Chem. 282: 17114-17122.
Hou, J. (2013). A connected tale of claudins from the renal duct to the sensory system. Tissue Barriers 1: e24968.
Hou, J., A. Renigunta, J. Yang, and S. Waldegger. (2010). Claudin-4 forms paracellular chloride channel in the kidney and requires claudin-8 for tight junction localization. Proc. Natl. Acad. Sci. USA 107: 18010-18015.
Hou, J., A. Renigunta, M. Konrad, A.S. Gomes, E.E. Schneeberger, D.L. Paul, S. Waldegger, and D.A. Goodenough. (2008). Claudin-16 and claudin-19 interact and form a cation-selective tight junction complex. J Clin Invest 118(2): 619-628.
Hua V.B., A.B. Chang, J.H. Tchieu, N.M. Kumar, P.A. Nielsen, M.H. Saier Jr. (2003). Sequence and phylogenetic analyses of 4 TMS junctional proteins of animals: connexins, innexins, claudins and occludins. J. Membr. Biol. 194: 59-76.
Huang, L.Y., C. Stuart, K. Takeda, F. D''Agnillo, and B. Golding. (2016). Poly(I:C) Induces Human Lung Endothelial Barrier Dysfunction by Disrupting Tight Junction Expression of Claudin-5. PLoS One 11: e0160875.
Ikari, A., C. Okude, H. Sawada, Y. Sasaki, Y. Yamazaki, J. Sugatani, M. Degawa, and M. Miwa. (2008). Activation of a polyvalent cation-sensing receptor decreases magnesium transport via claudin-16. Biochim. Biophys. Acta. 1778(1): 283-290.
Irudayanathan, F.J., J.P. Trasatti, P. Karande, and S. Nangia. (2015). Molecular Architecture of the Blood Brain Barrier Tight Junction Proteins-A Synergistic Computational and In Vitro Approach. J Phys Chem B. [Epub: Ahead of Print]
Jones, E.J., C. Booth, S. Fonseca, A. Parker, K. Cross, A. Miquel-Clopés, I. Hautefort, U. Mayer, T. Wileman, R. Stentz, and S.R. Carding. (2020). The Uptake, Trafficking, and Biodistribution of Generated Outer Membrane Vesicles. Front Microbiol 11: 57.
Kim, Y.H., K.J. Kim, D.Z. D''Argenio, and E.D. Crandall. (2021). Characteristics of Passive Solute Transport across Primary Rat Alveolar Epithelial Cell Monolayers. Membranes (Basel) 11:.
Kirschner, N., R. Rosenthal, M. Furuse, I. Moll, M. Fromm, and J.M. Brandner. (2013). Contribution of tight junction proteins to ion, macromolecule, and water barrier in keratinocytes. J Invest Dermatol 133: 1161-1169.
Krause G., Protze J. and Piontek J. (2015). Assembly and function of claudins: Structure-function relationships based on homology models and crystal structures. Semin Cell Dev Biol. 42:3-12.
Krause, G., L. Winkler, S.L. Mueller, R.F. Haseloff, J. Piontek, and I.E. Blasig. (2008). Structure and function of claudins. Biochim. Biophys. Acta. 1778: 631-645.
Krug, S.M., J.D. Schulzke, and M. Fromm. (2014). Tight junction, selective permeability, and related diseases. Semin Cell Dev Biol 36: 166-176.
Levai, E., I. Marinovic, M. Bartosova, C. Zhang, B. Schaefer, H. Jenei, Z. Du, D. Drozdz, G. Klaus, K. Arbeiter, P. Romero, V. Schwenger, C. Schwab, A.J. Szabo, S.G. Zarogiannis, and C.P. Schmitt. (2023). Human peritoneal tight junction, transporter and channel expression in health and kidney failure, and associated solute transport. Sci Rep 13: 17429.
Li, J., W. Ananthapanyasut, and A.S. Yu. (2011). Claudins in renal physiology and disease. Pediatr Nephrol 26: 2133-2142.
Luo, J., N.O. Chimge, B. Zhou, P. Flodby, A. Castaldi, A.L. Firth, Y. Liu, H. Wang, C. Yang, C.N. Marconett, E.D. Crandall, I.A. Offringa, B. Frenkel, and Z. Borok. (2018). CLDN18.1 attenuates malignancy and related signaling pathways of lung adenocarcinoma in vivo and in vitro. Int J Cancer. [Epub: Ahead of Print]
Magyar, J.P., C. Ebensperger, N. Schaeren-Wiemers, and U. Suter. (1997). Myelin and lymphocyte protein (MAL/MVP17/VIP17) and plasmolipin are members of an extended gene family. Gene 189: 269-275.
Milatz, S. and T. Breiderhoff. (2017). One gene, two paracellular ion channels-claudin-10 in the kidney. Pflugers Arch 469: 115-121.
Milatz, S., J. Piontek, J.D. Schulzke, I.E. Blasig, M. Fromm, and D. Günzel. (2015). Probing the cis-arrangement of prototype tight junction proteins claudin-1 and claudin-3. Biochem. J. 468: 449-458.
Milatz, S., N. Himmerkus, V.C. Wulfmeyer, H. Drewell, K. Mutig, J. Hou, T. Breiderhoff, D. Müller, M. Fromm, M. Bleich, and D. Günzel. (2017). Mosaic expression of claudins in thick ascending limbs of Henle results in spatial separation of paracellular Na+ and Mg2+ transport. Proc. Natl. Acad. Sci. USA 114: E219-E227.
Mineta, K., Y. Yamamoto, Y. Yamazaki, H. Tanaka, Y. Tada, K. Saito, A. Tamura, M. Igarashi, T. Endo, K. Takeuchi, and S. Tsukita. (2011). Predicted expansion of the claudin multigene family. FEBS Lett. 585: 606-612.
Muto S., Furuse M. and Kusano E. (2012). Claudins and renal salt transport. Clin Exp Nephrol. 16(1):61-7.
Nakamura, S., K. Irie, H. Tanaka, K. Nishikawa, H. Suzuki, Y. Saitoh, A. Tamura, S. Tsukita, and Y. Fujiyoshi. (2019). Morphologic determinant of tight junctions revealed by claudin-3 structures. Nat Commun 10: 816.
Niu, W., X. Rong, Q. Zhao, X. Liu, L. Xu, S. Li, and X. Li. (2023). [Wine-processed enhances efficacy of aumolertinib against EGFRmutant non-small cell lung cancer xenografts in nude mouse brain]. Nan Fang Yi Ke Da Xue Xue Bao 43: 375-382.
Pashkova, N., T.A. Peterson, C.P. Ptak, S.C. Winistorfer, C.A. Ahern, M.E. Shy, and R.C. Piper. (2023). PMP22 associates with MPZ via their transmembrane domains and disrupting this interaction causes a loss-of-function phenotype similar to hereditary neuropathy associated with liability to pressure palsies (HNPP). bioRxiv.
Phillips, C.M., S.M. Stamatovic, R.F. Keep, and A.V. Andjelkovic. (2023). Epigenetics and stroke: role of DNA methylation and effect of aging on blood-brain barrier recovery. Fluids Barriers CNS 20: 14.
Reiche, J. and O. Huber. (2020). Post-translational modifications of tight junction transmembrane proteins and their direct effect on barrier function. Biochim. Biophys. Acta. Biomembr 1862: 183330.
Saitoh, Y., H. Suzuki, K. Tani, K. Nishikawa, K. Irie, Y. Ogura, A. Tamura, S. Tsukita, and Y. Fujiyoshi. (2015). Tight junctions. Structural insight into tight junction disassembly by Clostridium perfringens enterotoxin. Science 347: 775-778.
Samanta, P., Y. Wang, S. Fuladi, J. Zou, Y. Li, L. Shen, C. Weber, and F. Khalili-Araghi. (2018). Molecular determination of claudin-15 organization and channel selectivity. J Gen Physiol 150: 949-968.
Sassi, A., Y. Wang, A. Chassot, O. Komarynets, I. Roth, V. Olivier, G. Crambert, E. Dizin, E. Boscardin, E. Hummler, and E. Feraille. (2020). Interaction between Epithelial Sodium Channel -Subunit and Claudin-8 Modulates Paracellular Sodium Permeability in Renal Collecting Duct. J Am Soc Nephrol. [Epub: Ahead of Print]
Screnci, B., L.J. Stafford, T. Barnes, K. Shema, S. Gilman, R. Wright, S. Al Absi, T. Phillips, C. Azuelos, K. Slovik, P. Murphy, D.B. Harmon, T. Charpentier, B.J. Doranz, J.B. Rucker, and R. Chambers. (2022). Antibody specificity against highly conserved membrane protein Claudin 6 driven by single atomic contact point. iScience 25: 105665.
Shen, L., C.R. Weber, D.R. Raleigh, D. Yu, and J.R. Turner. (2011). Tight junction pore and leak pathways: a dynamic duo. Annu. Rev. Physiol. 73: 283-309.
Simon, D.B., Y. Lu, K.A. Choate, H. Velazquez, E. Al-Sabban, M. Praga, G. Casari, A. Bettinelli, G. Colussi, J. Rodriguez-Soriano, D. McCredie, D. Milford, S. Sanjad, and R.P. Lifton. (1999). Paracellin-1, a renal tight junction protein required for paracellular Mg2+ resorption. Science 285: 103-106.
Stoeckelhuber, M., F.D. Grill, K.D. Wolff, M.R. Kesting, C.T. Wolff, A.M. Fichter, D.J. Loeffelbein, C. Schmitz, and L.M. Ritschl. (2023). Infantile human labial glands: Distribution of aquaporins and claudins in the context of paracellular and transcellular pathways. Tissue Cell 82: 102052. [Epub: Ahead of Print]
Suzuki, H., Y. Ito, Y. Yamazaki, K. Mineta, M. Uji, K. Abe, K. Tani, Y. Fujiyoshi, and S. Tsukita. (2013). The four-transmembrane protein IP39 of Euglena forms strands by a trimeric unit repeat. Nat Commun 4: 1766.
Takigawa, M., M. Iida, S. Nagase, H. Suzuki, A. Watari, M. Tada, Y. Okada, T. Doi, M. Fukasawa, K. Yagi, J. Kunisawa, and M. Kondoh. (2017). Creation of a claudin-2 binder and its tight-junction-modulating activity in a human intestinal model. J Pharmacol Exp Ther. [Epub: Ahead of Print]
Tamura A. and Tsukita S. (2014). Paracellular barrier and channel functions of TJ claudins in organizing biological systems: advances in the field of barriology revealed in knockout mice. Semin Cell Dev Biol. 36:177-85.
Tanaka, H., A. Tamura, K. Suzuki, and S. Tsukita. (2017). Site-specific distribution of claudin-based paracellular channels with roles in biological fluid flow and metabolism. Ann. N.Y. Acad. Sci. 1405: 44-52.
Tang V.W., Goodenough D.A. (2003). Paracellular ion channel at the tight junction. Biophys J. 84: 1660-1673.
Van Itallie, C.M. and J.M. Anderson. (2006). Claudins and epithelial paracellular transport. Annu. Rev. Physiol. 68: 403-429.
Van Itallie, C.M. and J.M. Anderson. (2014). Architecture of tight junctions and principles of molecular composition. Semin Cell Dev Biol 36: 157-165.
Van Itallie, C.M. and J.M. Anderson. (2017). Phosphorylation of tight junction transmembrane proteins: Many sites, much to do. Tissue Barriers e1382671. [Epub: Ahead of Print]
Van Itallie, C.M., L.L. Mitic, and J.M. Anderson. (2011). Claudin-2 forms homodimers and is a component of a high molecular weight protein complex. J. Biol. Chem. 286: 3442-3450.
Van Itallie, C.M., T.M. Gambling, J.L. Carson, and J.M. Anderson. (2005). Palmitoylation of claudins is required for efficient tight-junction localization. J Cell Sci 118: 1427-1436.
Wang, W., X. Tan, L. Zhou, F. Gao, and X. Dai. (2010). Involvement of the expression and redistribution of claudin-23 in pancreatic cancer cell dissociation. Mol Med Report 3: 845-850.
Wang, X., L. Gao, L. Xiao, L. Yang, W. Li, G. Liu, L. Chen, and J. Zhang. (2019). 12(S)-hydroxyeicosatetraenoic acid impairs vascular endothelial permeability by altering adherens junction phosphorylation levels and affecting the binding and dissociation of its components in high glucose-induced vascular injury. J Diabetes Investig 10: 639-649.
Wang, Y., S. Weng, Y. Tang, S. Lin, X. Liu, W. Zhang, G. Liu, B. Pandi, Y. Wu, L. Ma, and L. Wang. (2024). A transmembrane scaffold from CD20 helps recombinant expression of a chimeric claudin 18.2 in an in vitro coupled transcription and translation system. Protein Expr Purif 215: 106392.
Wilcox, E.R., Q.L. Burton, S. Naz, S. Riazuddin, T.N. Smith, B. Ploplis, I. Belyantseva, T. Ben-Yosef, N.A. Liburd, R.J. Morell, B. Kachar, D.K. Wu, A.J. Griffith, S. Riazuddin, and T.B. Friedman. (2001). Mutations in the gene encoding tight junction claudin-14 cause autosomal recessive deafness DFNB29. Cell 104: 165-172.
Wilson, F.H., S. Disse-Nicodème, K.A. Choate, K. Ishikawa, C. Nelson-Williams, I. Desitter, M. Gunel, D.V. Milford, G.W. Lipkin, J.M. Achard, M.P. Feely, B. Dussol, Y. Berland, R.J. Unwin, H. Mayan, D.B. Simon, Z. Farfel, X. Jeunemaitre, and R.P. Lifton. (2001). Human hypertension caused by mutations in WNK kinases. Science 293: 1107-1112.
Xiao, R., L. Yuan, W. He, and X. Yang. (2018). Zinc ions regulate opening of tight junction favouring efflux of macromolecules via the GSK3β/snail-mediated pathway. Metallomics 10: 169-179.
Yamuç, E., N.&.#.2.1.4.;. Barışık, S. Şensu, F. Tarhan, and C.C. Barışık. (2022). Correlation of REG1A, Claudin 7 and Ki67 expressions with tumor recurrence and prognostic factors in superficial urothelial urinary bladder carcinomas. Indian J Pathol Microbiol 65: 355-361.
Yu, A.S. (2009). Molecular basis for cation selectivity in claudin-2-based pores. Ann. N.Y. Acad. Sci. 1165: 53-57.
Yu, A.S., M.H. Cheng, S. Angelow, D. Günzel, S.A. Kanzawa, E.E. Schneeberger, M. Fromm, and R.D. Coalson. (2009). Molecular basis for cation selectivity in claudin-2-based paracellular pores: identification of an electrostatic interaction site. J Gen Physiol 133: 111-127.
Zhuang, X., T.A. Martin, F. Ruge, J.J. Zeng, X.A. Li, E. Khan, Q. Dou, E. Davies, and W.G. Jiang. (2023). Expression of Claudin-9 (CLDN9) in Breast Cancer, the Clinical Significance in Connection with Its Subcoat Anchorage Proteins ZO-1 and ZO-3 and Impact on Drug Resistance. Biomedicines 11:.